Organism: Homo sapiens
Source: UniProt tissue, tissue

Members (4):
1. ADAMTS7, COL1A1, COL1A2, LAMA5

Category: Ligaments